Reaction: 5-phospho-alpha-D-ribose 1-diphosphate (MNXM1104453) + ATP (MNXM3) = diphosphate (MNXM11) + Phophoribosyl ATP (MNXM589173)
Not balanced or not checked.
Compounds:
- 5-phospho-alpha-D-ribose 1-diphosphate (MNXM1104453; chebi:58017), C5H8O14P3, charge -5, SMILES O=P([O-])([O-])OC[C@H]1O[C@H](OP(=O)([O-])OP(=O)([O-])[O-])[C@H](O)[C@@H]1O
- ATP (MNXM3; chebi:30616), C10H12N5O13P3, charge -4, SMILES NC1=NC=NC2=C1N=CN2[C@@H]1O[C@H](COP(=O)([O-])OP(=O)([O-])OP(=O)([O-])[O-])[C@@H](O)[C@H]1O
- diphosphate (MNXM11; chebi:33019), HO7P2, charge -3, SMILES [H]OP(=O)([O-])OP(=O)([O-])[O-]
- Phophoribosyl ATP (MNXM589173; seedM:cpd30004)

The same reaction in each source database:
- ModelSEED: ATP + PRPP = PPi + Phophoribosyl ATP

Names: ATP Phosphoribosyltransferase; JM_Cre_382; ATP phosphoribosyltransferase
EC numbers: 2.4.2.17 (ATP phosphoribosyltransferase)
Source identifiers: ModelSEED rxn33996
MetaNetX MNXR180486
